A compound

## Properties
- Formula: C3H8O3S
- Exact mass: 124.0194
- Mol weight: 124.16

Name of this compound: Ethyl methanesulfonate
KEGG compound C19239

## Cross-references
- CAS: 62-50-0
- PubChem: 124489911
